Reaction: NADH + (S)-(-)-citronellal = (1S,2R,4R)-neoisodihydrocarveol + NAD(+)
Not balanced or not checked.
Compounds:
- NADH (MNXM10; chebi:57945), C21H27N7O14P2, charge -2, SMILES NC(=O)C1=CN([C@@H]2O[C@H](COP(=O)([O-])OP(=O)([O-])OC[C@H]3O[C@@H](N4C=NC5=C4N=CN=C5N)[C@H](O)[C@@H]3O)[C@@H](O)[C@H]2O)C=CC1
- (S)-(-)-citronellal (MNXM6560; chebi:368), C10H18O, charge 0, SMILES CC(C)=CCC[C@H](C)CC=O
- (1S,2R,4R)-neoisodihydrocarveol (MNXM4905; chebi:50232), C10H18O, charge 0, SMILES C=C(C)[C@@H]1CC[C@H](C)[C@H](O)C1
- NAD(+) (MNXM8; chebi:57540), C21H26N7O14P2, charge -1, SMILES NC(=O)C1=CC=C[N+]([C@@H]2O[C@H](COP(=O)([O-])OP(=O)([O-])OC[C@H]3O[C@@H](N4C=NC5=C4N=CN=C5N)[C@H](O)[C@@H]3O)[C@@H](O)[C@H]2O)=C1

The same reaction in each source database:
- ModelSEED: NAD + H+ + (1S,2R,4R)-Neoiso-dihydrocarveol = NADH + (S)-(-)-Citronellal

Names: alcohol dehydrogenase [NAD(P)+]; ALCOHOL-DEHYDROGENASE-NADP+-RXN.c.metaexp.CPD-10031_CPD-7986_NAD_NADH; alcohol dehydrogenase [NAD(P)]; alcohol:NAD(P)+ oxidoreductase; aldehyde reductase (NADPH/NADH); retinal reductase; alcohol dehydrogenase [NAD(P)(+)]
EC numbers: 1.1.1.71 (alcohol dehydrogenase [NAD(P)(+)])
Source identifiers: ModelSEED rxn35797
MetaNetX MNXR181133
